Organism: Clostridium botulinum (strain Eklund 17B / Type B)

Sub-pathway: L-glutamate 5-semialdehyde from L-glutamate
Step 2 of 2: Gamma-glutamyl phosphate reductase, gene proA (CLL_A0063), UniProt B2THG5, EC 1.2.1.41
  L-glutamate 5-semialdehyde + phosphate + NADP(+) = L-glutamyl 5-phosphate + NADPH + H(+) [RHEA:19541]
  Location: Cytoplasm
  Function: Catalyzes the NADPH-dependent reduction of L-glutamate 5-phosphate into L-glutamate 5-semialdehyde and phosphate. The product spontaneously undergoes cyclization to form 1-pyrroline-5-carboxylate.
  Evidence for the pathway: by sequence model

Pathway: L-proline biosynthesis (amino-acid biosynthesis) in Clostridium botulinum (strain Eklund 17B / Type B).
